MNXR167999: reaction in the MetaNetX namespace

Reaction: a 1-O-(1Z-alkenyl)-sn-glycero-3-phosphoethanolamine + 1-O-hexadecyl-2-acetyl-sn-glycero-3-phosphocholine = 1-O-(1Z-alkenyl)-2-acetyl-sn-glycero-3-phosphoethanolamine + 1-O-hexadecyl-sn-glycero-3-phosphocholine
Not balanced or not checked.
Compounds:
- a 1-O-(1Z-alkenyl)-sn-glycero-3-phosphoethanolamine (MNXM1107282; chebi:77288), C7H15NO6P*, charge 0, SMILES [*]/C=C\OC[C@@H](O)COP(=O)([O-])OCC[NH3+]
- 1-O-hexadecyl-2-acetyl-sn-glycero-3-phosphocholine (MNXM732195; chebi:44811), C26H54NO7P, charge 0, SMILES CCCCCCCCCCCCCCCCOC[C@H](COP(=O)([O-])OCC[N+](C)(C)C)OC(C)=O
- 1-O-(1Z-alkenyl)-2-acetyl-sn-glycero-3-phosphoethanolamine (MNXM146820; chebi:78419), C9H17NO7P*, charge 0, SMILES [*]/C=C\OC[C@H](COP(=O)([O-])OCC[NH3+])OC(C)=O
- 1-O-hexadecyl-sn-glycero-3-phosphocholine (MNXM60417; chebi:64496), C24H52NO6P, charge 0, SMILES CCCCCCCCCCCCCCCCOC[C@@H](O)COP(=O)([O-])OCC[N+](C)(C)C

The same reaction in each source database:
- Rhea 41396: 1-O-hexadecyl-2-acetyl-sn-glycero-3-phosphocholine + a 1-O-(1Z-alkenyl)-sn-glycero-3-phosphoethanolamine = 1-O-(1Z-alkenyl)-2-acetyl-sn-glycero-3-phosphoethanolamine + 1-O-hexadecyl-sn-glycero-3-phosphocholine
